# ptger1c, prostaglandin E receptor 1c (subtype EP1) (Danio rerio)

Lipid-related gene in the LIPID MAPS Proteome Database (LMP012294). Gene ID 100003535. UniProt D0EXE4.

Similarity: Belongs to the G-protein coupled receptor 1 family.
GO function: prostaglandin E receptor activity (IEA); prostaglandin F receptor activity (IDA); thromboxane receptor activity (IEA)
GO component: integral component of membrane (IEA)
Domains: G protein-coupled receptor, rhodopsin-like; GPCR, rhodopsin-like, 7TM; Prostanoid EP1 receptor; Prostanoid receptor; Thromboxane receptor